pentabromodiphenyl ether
Solen grandis, Comparative Toxicogenomics Database, MeSH C086401

Pentabromodiphenyl ether results in increased expression of mRNA:
- GSTS1 (PMID 22433574)
